# Opevesostat (USAN/INN)
KEGG drug D13110

## Properties
- Formula: C21H26N2O5S
- Exact mass: 418.1562
- Mol weight: 418.51

## Efficacy
- Antineoplastic, Androgen biosynthesis inhibitor

## Targets
- CYP11A1

## Pathways of the targets
- Steroid hormone biosynthesis (hsa00140)
- Aldosterone synthesis and secretion (hsa04925)

## Classification
- Target-based classification of drugs > Enzymes > Oxidoreductases (EC1) > Cytochrome P450 > CYP11A1

## Comment
- Chemical structure group: DG03343

## Cross-references
- CAS: 2231294-96-3
- PubChem: 508750780
